Regulon: STP2 regulon
Species: Saccharomyces cerevisiae S288c
Database: YEASTRACT+
Systematic name: YHR006W
Product: Stp2p
Targets: 719 genes: 297 with DNA binding evidence, 455 with expression evidence, 33 with both
Sign: positive means that the factor raises the gene's expression

lacZ - wt vs mutant promoter sequence (direct evidence; de Boer 2000, PMID 10648791). Strain S288c. Condition: 2mM leucine. Genes positively regulated (1):
BAP3

EMSA (direct evidence; Nielsen 2001, PMID 11212916). Strain S288c. Genes bound (1):
BAP2

Chip-on-chip (direct evidence; Harbison 2004, PMID 15343339). Strain S288c. Condition: YPD medium; mid-log phase. Genes bound (11):
MATALPHA2, MATALPHA1, YCR041W, YDR048C, YDR102C, STE5, GNA1, YLR374C, FIG1, YFL002W-A, YFL002W-B

EMSA (direct evidence; Gertz 2005, PMID 16077013). Strain S288c. Condition: in vitro. Genes bound (1):
AGP2

Chip-on-chip (direct evidence; Workman 2006, PMID 16709784). Strain S288c. Genes bound (14):
SHE3, CCZ1, AGP1, KCC4, ARX1, STE5, ADR1, MSH4, TDA10, REX4, AVO1, PEX27, FIG1, YGR204C-A

ChIP (direct evidence; Wielemans 2010, PMID 19906648). Strain S288c. Genes bound (1):
AGP2

Chip-on-chip (direct evidence; Lee 2002, PMID 12399584). Strain S288c. Condition: YPD medium; mid-log phase. Genes bound (95):
SHE3, RIM2, CTP1, AGP1, MATALPHA2, CDC50, HO, RBS1, NUP84, TRM3, CDC7, AIM7, RPS13, YDR102C, STE5, SLY1, YDR215C, ADR1, RPS18A, GLC7, LSM5, STE2, GNA1, ZRT1, HXK2,
VID30, ATG1, ITC1, YGR026W, RPS23A, YPP1, PMT6, ADE3, GCN5, LEU5, MYO1, RRF1, RRP3, PTC7, SPO12, YHR173C, APS3, YJR015W, MIA40, CAP1, DNM1, ACF2, ERF2, YLR374C, STP3,
ATR1, DAK1, CMP2, HSC82, UBP8, YHM2, LAT1, TOM7, NOP2, LRO1, YNR021W, HRP1, YOL079W, NGL1, GCD1, YOR282W, YOR289W, ACM1, GAL4, CSM4, CHL1, TIF5, TAH18, HTB2, GAL1,
ATP3, SEC18, SPT7, YFL002W-A, HSX1, CDC65, YOR192C-A, SNR128, SNR46, SNR67, SUF7, YFL002W-B, YOR192C-B, YNCG0021W, SUF23, YNCK0012C, YNCF0004C, YNCL0036C, YNCO0021C, YNCJ0019C

ChIP-exo (direct evidence; Rossi 2021, PMID 33692541). Strain BY4741. Condition: YPD medium, 25.C. Genes bound (190):
TEF2, RPS6B, SMP1, YCR006C, YCR025C, GAL3, SNQ2, ATG31, ENA5, ENA1, BAP3, HEM12, RPS13, IPT1, RAD55, SED1, HSP78, GIC2, PDR15, TRS31, GNP1, SMT3, AGE1, API2, SNA2,
YEL067C, HPA3, SIT1, GLY1, IES6, ANP1, UTR5, HYP2, VMA3, GCN4, YEL008W, MIT1, TIR1, ARB1, PHM8, RPS24A, RPS8B, PMD1, RIM15, HAC1, GAT1, RRT5, RPL29, QCR6, PHO4,
FZF1, HXK2, RPL1B, RPL28, RPL7A, HSF1, PMA1, BRP1, EFM5, CAX4, MUP1, ERG25, UTP22, VPS62, BTN2, TDH3, YGR210C, ZPR1, RPL8A, WSC4, ERG11, RPL42B, ENO2, CTR2, CSS1,
YIL014C-A, MNT3, RPS14B, DAS1, NCA3, TDH2, EFM3, RPS4A, YJR146W, HMS2, BAT2, MNN4, PTK1, LOT5, FAS1, YKL097C, CWP2, CWP1, FBA1, YKR041W, UTH1, PTR2, UBI4, ENT4, TPO1,
ISA1, HSP104, SSA2, ADE16, RPL15A, PDC1, RPL10, GIS3, IOC2, CCW12, YLR156W, YLR159W, YLR161W, YLR162W, RPS31, YEF3, PDR8, BOP2, RSO55, TAL1, ILV5, BER1, DIF1, CAR2, PHO84,
BUD22, AAC1, NAT4, MOT3, GID8, NDE1, PCL1, SSB2, RPL9B, SIS1, LST8, TRM13, RPL18A, ZEO1, MHF1, ADH1, MAM3, DIS3, TAT2, RPL3, EFT1, ATG40, PDR5, RPL33B, DFR1,
ENV9, SRL1, PUT4, RPS12, DIP5, GUP2, CAR1, RPS6A, RPS9A, CIT3, GLN1, TKL1, TEF1, GRS2, LOA1, ASN1, CDC19, SSA1, EFB1, TFC3, RPS8A, PRE7, YBL029C-A, BAP2, TAT1,
YCR024C-B, LYS20, YDR524C-B, MIN10, YGR035W-A, YIR018C-A, YLR156C-A, YLR406C-A, CMC4, YOL019W-A, COA2, SPO24, YLR159C-A, YLR412C-A, YDR524W-C

Northern blot - wt vs TF mutant (indirect evidence; de Boer 2000, PMID 10648791). Strain S288c. Condition: 2mM leucine. Genes positively regulated (1):
BAP2

Microarray analysis - wt vs TF mutant (indirect evidence; Gertz 2005, PMID 16077013). Strain S288c. Condition: MMS treatment, Exponential cells cultivated in YPD supplemented with 0.01% MMS for 1 h. Genes positively regulated (12):
TRS23, SUR2, BEM2, AVT1, SNF7, SFP1, COX7, MRP35, DFR1, VMA4, MRPL16, CHS2

lacZ - wt vs TF mutant (indirect evidence; Wielemans 2010, PMID 19906648). Strain S288c. Condition: Proline, no aminoacid supplementation. Genes positively regulated (1):
AGP1

lacZ - wt vs TF mutant (indirect evidence; Wielemans 2010, PMID 19906648). Strain S288c. Condition: 50mM (high) Phenylalanine. Genes positively regulated (1):
DIP5

lacZ - wt vs TF mutant (indirect evidence; Wielemans 2010, PMID 19906648). Strain S288c. Condition: 5mM (high) Phenylalanine. Genes positively regulated (1):
BAP2

Microarray analysis - WT vs TF Deletion (indirect evidence; Reimand 2010, PMID 20385592). Strain BY4741; S288C; R1158. Condition: Standard YPD conditions Dataset ewxtracted from The Longhorn Array Database (LAD). Transcription factor gene deletion. Genes negatively regulated (21):
YDR344C, SEC3, PYC1, CAF130, YHR049C-A, PHO12, YLR297W, YLR416C, ZDS2, YAP1, MSS1, AQR1, SSK2, FRE4, YNR066C, GDH1, YPL062W, ISM1, GDH3, PHO11, NET1

lacZ - wt vs TF mutant (indirect evidence; Cardillo 2010, PMID 20581295). Strain S288c. Condition: extracellular leucine and GABA. Genes positively regulated (1):
UGA4

RT-PCR - wt vs TF mutant (indirect evidence; Tanaka 2015, PMID 26546823). Strain S288c. Condition: YPD + tryptophan (1mg/mL). Genes positively regulated (3):
BAP3, DIP5, BAP2

RT-PCR - wt vs TF mutant (indirect evidence; Tanaka 2015, PMID 26546823). Strain S288c. Condition: YPD + tryptophan (1mg/mL) in a DELTAstp1 background. Genes positively regulated (2):
GNP1, MUP1

lacZ - wt vs TF mutant (indirect evidence; Muñoz 2020, PMID 31625834). Strain KW021. Condition: minimal medium containing 0.17% Difco yeast nitrogen base (yeast nitrogen base without amino acids and ammonium sulfate) with 2% glucose as a carbon source and 10mM ammonium sulfate as a nitrogen source. Genes positively regulated (1):
BAP2

lacZ - wt vs TF mutant (indirect evidence; Muñoz 2020, PMID 31625834). Strain KW021. Condition: minimal medium containing 0.17% Difco yeast nitrogen base (yeast nitrogen base without amino acids and ammonium sulfate) with 2% glucose as a carbon source and 10mM ammonium sulfate as a nitrogen source + 1.3mM leucine for 1h. Genes positively regulated (1):
BAP2

lacZ - wt vs TF mutant (indirect evidence; Muñoz 2020, PMID 31625834). Strain KW021. Condition: minimal medium containing 0.17% Difco yeast nitrogen base (yeast nitrogen base without amino acids and ammonium sulfate) with 2% glucose as a carbon source and 10mM proline as a nitrogen source. Genes positively regulated (1):
BAP2

lacZ - wt vs TF mutant (indirect evidence; Muñoz 2020, PMID 31625834). Strain KW021. Condition: minimal medium containing 0.17% Difco yeast nitrogen base (yeast nitrogen base without amino acids and ammonium sulfate) with 2% glucose as a carbon source and 10mM proline as a nitrogen source + 1.3mM leucine for 1h. Genes positively regulated (1):
BAP2

lacZ - wt vs TF mutant (indirect evidence; Muñoz 2020, PMID 31625834). Strain KW021. Condition: Cells grown on minimal medium with 2% glucose and 10mM ammonium sulfate up to an OD600nm of 0.5-0.9 were harvested and transferred to fresh medium with 1.3 mM leucine for 1 hour. Genes positively regulated (1):
BAP2

lacZ - wt vs TF mutant (indirect evidence; Muñoz 2020, PMID 31625834). Strain KW021. Condition: Cells grown on minimal medium with 2% glucose and 10mM ammonium sulfate up to an OD600nm of 0.5-0.9 were harvested and transferred to fresh medium with the same composition for 1 hour. Genes positively regulated (1):
BAP2

lacZ - wt vs TF mutant (indirect evidence; Muñoz 2020, PMID 31625834). Strain KW021. Condition: Cells grown on minimal medium with 2% glucose and 10mM proline up to an OD600nm of 0.5-0.9 were harvested and transferred to fresh medium with 1.3 mM leucine for 1 hour. Genes positively regulated (1):
BAP2

lacZ - wt vs TF mutant (indirect evidence; Muñoz 2020, PMID 31625834). Strain KW021. Condition: Cells grown on minimal medium with 2% glucose and 10mM proline up to an OD600nm of 0.5-0.9 were harvested and transferred to fresh medium with the same composition for 1 hour. Genes positively regulated (1):
BAP2

LacZ - WT vs. TF double mutant (indirect evidence; Muñoz 2020, PMID 31625834). Strain KW022. Condition: Cells grown on minimal medium with 2% glucose and 10mM ammonium sulfate up to an OD600nm of 0.5-0.9 were harvested and transferred to fresh medium with 1.3 mM leucine for 1 hour. Genes positively regulated (1):
BAP2

LacZ - WT vs. TF double mutant (indirect evidence; Muñoz 2020, PMID 31625834). Strain KW022. Condition: Cells grown on minimal medium with 2% glucose and 10mM ammonium sulfate up to an OD600nm of 0.5-0.9 were harvested and transferred to fresh medium with the same composition for 1 hour. Genes positively regulated (1):
BAP2

LacZ - WT vs. TF double mutant (indirect evidence; Muñoz 2020, PMID 31625834). Strain KW022. Condition: Cells grown on minimal medium with 2% glucose and 10mM proline up to an OD600nm of 0.5-0.9 were harvested and transferred to fresh medium with 1.3 mM leucine for 1 hour. Genes positively regulated (1):
BAP2

LacZ - WT vs. TF double mutant (indirect evidence; Muñoz 2020, PMID 31625834). Strain KW022. Condition: Cells grown on minimal medium with 2% glucose and 10mM proline up to an OD600nm of 0.5-0.9 were harvested and transferred to fresh medium with the same composition for 1 hour. Genes positively regulated (1):
BAP2

Beta-gal - wt vs TF double mutant (indirect evidence; PMID 36982620). Strain 23344c. Condition: YPD medium + 0.4 M NaCl (salt stress) (double Stp1Stp2 KO). Genes positively regulated (1):
ENA1

Beta-gal - wt vs TF double mutant (indirect evidence; PMID 36982620). Strain 23344c. Condition: YPD medium + pH 8.0 (alkaline stress) (double Stp1Stp2 KO). Genes positively regulated (2):
ENA1, SIT1

Beta-gal - wt vs TF double mutant (indirect evidence; PMID 36982620). Strain 23344c. Condition: YPD medium + pH 5.5 (control) (double Stp1Stp2 KO). Genes positively regulated (1):
SIT1

Microarray analysis - wt vs TF mutant (indirect evidence; Eckert-Boulet 2004, PMID 15197729). Strain M4054. Condition: SD liquid medium + uracil, 30.C, pH=4.6 after 2mM L-citrulline exposure during 30 minutes. The cultures were grown from OD600 = 0.01 to OD600 = 2. Genes positively regulated (51):
ALG1, AGP1, FIG2, ATO3, GNP1, LOC1, MET10, RRT5, COS12, AGA2, MUP1, NOP7, YGR160W, YHL050C, YIR042C, YIR043C, ASG7, PIR5, FAR1, YJR146W, COS5, SFK1, DBP7, NFG1, INA1,
YLR464W, YRF1-4, YRF1-5, SPT5, MIH1, NDE1, DBP2, AQR1, AGA1, HPF1, PPM2, YAP7, VTS1, YBR032W, TLC1, SNR13, SNR31, SNR44, SNR54, SNR56, SNR63, YNCP0022W, YNCP0007C, YNCC0010C, YNCD0009W,
YNCE0014W

Microarray analysis - wt vs TF mutant (indirect evidence; Eckert-Boulet 2004, PMID 15197729). Strain M4054. Condition: SD liquid medium + uracil, 30.C, pH=4.6. The cultures were grown from OD600 = 0.01 to OD600 = 2. Genes negatively regulated (174):
YBR137W, ARA1, DER1, THI2, PHO89, MAL33, YCL042W, FRM2, PET18, GYP7, FMP45, GDH2, UGA4, YDL199C, YDL124W, PRM7, YDL038C, LYS14, NRG1, FMP16, HSP42, CPP2, AMD2, IPK1, MOR1,
ARO10, EUG1, IRC4, PRB1, PHM8, FCY21, YER121W, SPI1, TMT1, PUG1, ULI1, CUP2, AMS1, GPG1, STF2, GSC2, YGR039W, NQM1, CLD1, ECL1, RTS3, RTA1, AIM17, RTC3, HXT5,
NDT80, SPL2, ARO9, YHR138C, YHR140W, XBP1, SGA1, DAL1, DAL4, DAL3, YPS6, YJL213W, FMP33, INO1, YJL152W, ROQ1, MHO1, HOC1, BNA2, YJR079W, BAT2, YJR149W, DAL5, YJR154W, AAD10,
THI11, YKL177W, MCD4, KDX1, NNR2, LHS1, YKL031W, DAL80, PLN1, FMP46, KTR2, JLP1, YLL032C, THI73, YLR031W, NRS1, OSW2, ICT1, YPS3, TIS11, PUT1, GID11, NCW2, HMX1, THI7,
SYM1, YLR252W, BOP2, TMA10, CIS1, PUN1, YLR415C, ATG17, ERO1, PHO84, SML1, YMR007W, RCH1, YET2, YMR085W, SPG4, PAI3, ADD37, SPG5, GAD1, DIA1, YNL194C, YGP1, MLS1, YIP3,
PBI2, CIT1, SOL1, BIO5, BIO4, BIO3, THI20, SIL1, CMK2, RSB1, CRC1, RCN2, HES1, TPO4, MPD1, YOR289W, SPS4, FIT2, PRM4, EEB1, YPL088W, LEE1, SRL4, VTC3, YPR064W,
GPH1, GDH3, DFP2, PHO11, ATG8, MOH1, RRT1, RCR1, FMP23, YBR053C, MRX18, HSP26, AAC3, JEM1, IKS1, TDH1, UBX6, SDH9, IRC18, SDC25, YNCB0005C, YNCE0004C, YNCK0003W, YNCP0016W

Microarray analysis - wt vs TF mutant (indirect evidence; Eckert-Boulet 2004, PMID 15197729). Strain M4054. Condition: SD liquid medium + uracil, 30.C, pH=4.6 after 2mM L-citrulline exposure during 30 minutes. The cultures were grown from OD600 = 0.01 to OD600 = 2. Genes negatively regulated (170):
THI2, PHO89, YCL042W, GLK1, PET18, RDS1, FMP45, GDH2, YDL124W, PRM7, LYS14, ENA5, YDR042C, NRG1, FMP16, HSP42, MSC2, CPP2, ARO10, IRC4, HPA3, PRB1, FAA2, EDC2, FCY21,
YER121W, SPI1, PUG1, ULI1, CUP2, AMS1, GPG1, STF2, GSC2, YGR039W, NQM1, VHT1, PDC6, CLD1, ECL1, RTS3, RTA1, SOL4, GND2, AIM17, RTC3, HXT5, NDT80, SPL2, ARO9,
YHR138C, YHR140W, CRG1, XBP1, SGA1, MET28, DAL1, DAL4, DAL3, YPS6, PAU1, FMP33, INO1, YJL152W, ROQ1, MHO1, BNA2, YJR079W, BAT2, YJR149W, DAL5, YJR154W, AAD10, THI11, YKL177W,
MCD4, YKL162C, KDX1, SRX1, YKL031W, DAL80, PLN1, FMP46, KTR2, JLP1, THI73, YLR031W, NRS1, OSW2, ICT1, YPS3, TIS11, PUT1, GID11, NCW2, HMX1, EST1, THI7, TMA10, CIS1,
ART10, PUN1, ATG17, YLR428C, CAR2, PHO84, SML1, CYB2, PLB1, RCH1, YET2, SRT1, SPG4, PAI3, ADD37, YMR194C-A, GAD1, DIA1, YNL194C, YGP1, YNL140C, MLS1, YIP3, ARK1, PBI2,
CIT1, ATO2, BIO5, BIO4, BIO3, THI20, LDS2, SIL1, CMK2, IRC10, RSB1, CRC1, ATG40, GSP2, THI72, RCN2, TPO4, MPD1, YOR289W, FIT2, PRM4, EEB1, VTC3, CIT3, YPR077C,
GDH3, DFP2, PHO11, ATG8, MOH1, RRT1, GIP1, FMP23, YBR053C, MRX18, HSP26, AAC3, IKS1, TDH1, SDH9, IRC18, SNR6, YNCB0005C, YNCE0004C, YNCK0003W

Microarray analysis - wt vs TF mutant (indirect evidence; Eckert-Boulet 2004, PMID 15197729). Strain M4054. Condition: SD liquid medium + uracil, 30.C, pH=4.6. The cultures were grown from OD600 = 0.01 to OD600 = 2. Genes positively regulated (46):
AGP1, YDL241W, HO, HEM3, ATO3, MET10, RRT5, COS12, MUP1, CLB6, PPT1, YGR160W, TOS2, ERC1, SSF1, SFB3, YAP1801, MPC2, NVJ1, UTP9, RPL16A, YIR042C, YIR043C, HMS2, NAM2,
INA1, YLR464W, YRF1-4, RPM2, NDE1, YRF1-6, DBP2, AGA1, HPF1, PPM2, PAP2, YOR343C, YBR032W, PRY3, TLC1, SNR13, SNR44, SNR54, SNR56, SNR63, SNR69

Microarray analysis - WT vs TF Deletion (indirect evidence; Reimand 2010, PMID 20385592). Strain BY4741; S288C; R1158. Condition: Standard YPD conditions Dataset ewxtracted from The Longhorn Array Database (LAD). Transcription factor gene deletion. Genes positively regulated (140):
OPY1, POP7, GPX2, TSC10, HMLALPHA2, RRP7, TRM8, ARP2, GCV1, SED1, SHU2, HMO1, NGG1, YDR209C, GIC2, TIR1, SMB1, VHR2, UBC6, MYG1, YPI1, YFR006W, DUG1, USE1, OCH1,
MCY1, CLB1, RTS3, MRPS35, CLC1, SKI6, YGR219W, MRPL9, PUP2, CWC22, GOS1, STP2, ARO9, CRP1, RPN10, AYR1, RPI1, GVP36, DOT5, DSN1, YIR016W, ERG20, LSM1, SAG1, NNF1,
ENT3, MGM101, BAT2, ADD66, MCR1, DBR1, VPH2, CWP2, CWP1, YKL063C, PRY2, NAP1, PTR2, YLL037W, POM33, MLO50, SIC1, GIS3, ICT1, ERG27, YLR101C, TOS4, BNA5, YLR294C, NIT3,
BLS1, LSM3, YML119W, CCS1, GID8, FDO1, TIF34, EAR1, SPT21, ICY1, CLN1, TAF9, SCS7, TDA1, YMR294W-A, GSR1, ADH6, YMR321C, ATP11, RFA2, TOS6, PCL1, MRPL10, MRPL17, PPN2,
RHO5, INN1, DMA2, MIC27, RAS2, MKS1, HHT2, RCF2, ARC35, DCP1, PRE6, TIR4, WHI2, CDC21, WTM2, FRT1, MSC6, SCP1, SAM4, CUP9, SVS1, TAF14, HHO1, MRP51, IDI1,
SSU1, RGL1, VPS28, SWI1, LSP1, YPR170C, GCV3, ADE1, KIN3, SHP1, HHT1, ETR1, TIP1, TEC1, MRPL8
